# Targets of YAK1

Organism: Saccharomyces cerevisiae S288C
Source: Saccharomyces Genome Database

Activated targets (1):
- HSF1 (YGL073W), stress-responsive transcription factor HSF1: Western blot

Regulator gene: YJL141C, serine/threonine protein kinase YAK1
